Mechanism of ATR activation in response to DNA Lesions
ATR-mediated regulation of nuclear and cellular plasticity. Gururaj Rao Kidiyoor, et al. DNA Repair (Amst). 2016 Aug;44:143-150. PMC4962764, F1

Mechanism of ATR activation in response to DNA Lesions. ATR activation at DNA damage sites mainly comprises two steps; [I] recognition and recruitment of ATR at DNA lesions; followed by [II] localized activation of ATR and subsequent initiation of DNA damage response pathway. ssDNA-RPA complex assist efficient recruitment of ATR-ATRIP and 9-1-1 complex on DNA damaged regions. Finally, TopBP1 and other proteins recruited to the sites and potentiate ATR activation. PTMs on RPA, ATRIP and ATR (depicted) also play a crucial role (feed back loop) in achieving complete ATR activation.

Text mining of the figure suggests these Homo sapiens genes: CHEK1, RAD9A, ATR, RPA2, RAD1, RPA1, HUS1, RPA3, ATRIP
